Ligand: CGA+TSHB
Organism: Homo sapiens

Receptors in cell-cell communication lists:
1. TSHR (Thyrotropin receptor): listed by CellChatDB v2, CellPhoneDB v5, OmniPath ligrecextra; TSH signalling; non-protein signaling; Signaling by Choriogonadotropin; ligand-receptor; stimulation; PMID 12045259, 25905363